A KEGG ortholog group

[Pathways]
  ATP-dependent chromatin remodeling (map03082)
  Homologous recombination (map03440)
  Necroptosis (map04217)
  Neutrophil extracellular trap formation (map04613)
  Alcoholism (map05034)
  Systemic lupus erythematosus (map05322)

[Functional classification]
  KEGG Orthology (KO) > Brite Hierarchies > Protein families: genetic information processing > Chromosome and associated proteins
  KEGG Orthology (KO) > Brite Hierarchies > Protein families: signaling and cellular processes > Exosome
  Chromosome and associated proteins > Eukaryotic type > Nucleosome assembly factors > Histones
  Exosome > Exosomal proteins > Exosomal proteins of haemopoietic cells  (B-cell, T-cell, DC-cell, reticulocyte, and mast cell)

Name of this ortholog: histone H2A
KEGG ortholog K11251
Symbol: H2A

[Genes in model organisms]
  Homo sapiens (human): H2AL3, H2AC1, H2AC8, H2AC7, H2AX, H2AZ1, H2AC21, H2AB2, H2AB1, MACROH2A2, H2AJ, H2AC19, H2AC13, H2AC15, H2AC14, H2AC16, H2AC6, H2AC4, H2AC17, H2AC18, H2AC20, H2AB3, H2AC12, H2AC11, H2AC25, H2AZ2, MACROH2A1
  Mus musculus (house mouse): H2ab1, H2al2b, H2al1a, H2al1b, H2al1c, H2al1d, H2al1f, H2al1g, H2al1h, H2al1i, H2ac18, H2ax, H2aj, H2al1j, Macroh2a1, H2ac25, H2ac1, H2ac6, H2ac7, H2ac8, H2ac11, H2ac12, H2ac15, H2ac22, H2ac24, H2ac4, H2ac10, H2ac20, H2ac13, H2ac19, H2al1o, H2al3, H2al1n, Macroh2a2, H2az1, H2al1k, H2al1e, H2al2c, H2ac21, H2ab2, H2ab3, H2ac23, H2al2a, H2al1m, H2az2
  Drosophila melanogaster (fruit fly): His2A:CG31618, His2A:CG33808, His2A:CG33814, His2A:CG33817, His2A:CG33820, His2A:CG33823, His2A:CG33826, His2A:CG33829, His2A:CG33832, His2A:CG33835, His2A:CG33838, His2A:CG33841, His2A:CG33844, His2A:CG33847, His2A:CG33850, His2A:CG33853, His2A:CG33856, His2A:CG33859, His2A:CG33862, His2A:CG33865, His2Av
  Caenorhabditis elegans (nematode): his-47, his-35, his-51, his-53, his-43, his-33, his-30, his-7, his-57, his-61, his-65, his-19, his-21, htz-1, his-3, his-68, htas-1, his-16, his-12
  Saccharomyces cerevisiae (budding yeast): HTA2, HTA1, HTZ1
  Arabidopsis thaliana (thale cress): H2AXA, HTA10, HTA9, GAMMA-H2AX, HTA8, HTA13, HTA11, HTA4, HTA2, HTA12, HTA7, RAT5, HTA6
  Rattus norvegicus (rat): Hist1h2ai, H2al2l, 100910554, Hist1h2al1, H2ac10, H2ac1, Macroh2a1, H2ab2, Hist1h2ac, Hist1h2an, Macroh2a2, H2ac18, Hist1h2af, H2az2l3, H2ac20, H2ax, Hist1h2ah, hist1h2ail2, H2az1, H2ac25, H2ac12, H2ac4, H2ac23, H2az2l1, H2az2, H2az2l2, H2ac21, Hist2h2aa2, H2aj
  Danio rerio (zebrafish): si:ch73-368j24.13, h2ax2, hist1h2a6, hist1h2a11, si:dkey-23a13.20, si:dkey-261m9.7, hist1h2a7, hist1h2a3, 100148591, si:ch1073-159d7.11, h2af1al, hist1h2a10, si:dkey-108k21.19, si:ch211-113a14.7, si:dkey-23a13.6, si:dkey-108k21.15, si:ch1073-153i20.5, h2az2a, h2ax, h2az2b, h2ax1, hist1h2a2, macroh2a2, hist1h2a5, si:ch211-113a14.29, si:ch211-113a14.25, si:dkey-261m9.11, 570115, hist1h2a4, macroh2a1
  Schizosaccharomyces pombe (fission yeast): hta1, pht1, hta2
  Oryza sativa japonica (Japanese rice): 124708996, 4324481, OJ1607A12.10, 4332433, 4333939, OsJ_12526, 4337607, OsJ_18822, 4343518, 4343519, OsJ_31536, 4352128, 4352398, 9267462

[References]
  Farris SD et al. Transcription-induced chromatin remodeling at the c-myc gene involves the local exchange of histone H2A.Z. J Biol Chem 280:25298-303 (2005) doi:10.1074/jbc.M501784200
  Tolstorukov MY et al. Histone variant H2A.Bbd is associated with active transcription and mRNA processing in human cells. Mol Cell 47:596-607 (2012) doi:10.1016/j.molcel.2012.06.011
  Hagiwara T et al. Deimination of histone H2A and H4 at arginine 3 in HL-60 granulocytes. Biochemistry 44:5827-34 (2005) doi:10.1021/bi047505c
